HCFC1: innate immunity interactions
Curated in InnateDB. Organism: Homo sapiens.

- EEB physically associates with HCFC1 (physical association). anti bait coimmunoprecipitation, epithelial cell, prostate gland, PMID 24457600